Pathway figure: Mechanisms involved in the antagonist effect of sinapic acid against UVA-induced attenuation of stemness and differentiation properties of stem cells
Paper: Stemness and differentiation potential-recovery effects of sinapic acid against ultraviolet-A-induced damage through the regulation of p38 MAPK and NF-κB. Young Sun Hwang, et al. Sci Rep. 2017;7:909. PMC5430417, F6
Text mining of the figure suggests these Homo sapiens genes: CEBPA, MIF, KLF2

Caption: Mechanisms involved in the antagonist effect of sinapic acid against UVA-induced attenuation of stemness and differentiation properties of stem cells. (A) UVA irradiation induces the production of PGE2 and its downstream molecule, cAMP, through the activations of AP-1 and NF-κB. The cAMP molecule sequentially reduces the expression of the HIF-1α gene through the CREB activation that consequently downregulates the expression of the stemness genes such as NANOG, SOX2, and OCT4. In the UVA-irradiation-induced signaling pathway, sinapic acid attenuates the UVA-induced effects on the expression of the stemness genes by inhibiting p38 MAPK and NF-κB, which is upstream of the PGE2 production. AC: adenylate cyclase. (B) Under adipogenic condition, UVA irradiation induces the expression of MIF through the activations of p42/44 MAPK, JNK, and NF-κB. The MIF molecule then induces the phosphorylation of the AMPK protein, consequently upregulating the expression of KLF gene. The KLF protein downregulates the expression of PPARγ, an adipogenic factor. In the UVA-irradiation-induced signaling pathway under adipogenic condition, sinapic acid attenuates the UVA-induced inhibition of adipogenic differentiation of stem cells by inhibiting the production of MIF through the suppression of NF-κB.SA: sinapic acid, UVA: ultraviolet.
